A KEGG ortholog group

## Reactions catalysed
- UDP-glucose + DIMBOA <=> UDP + DIMBOA-glucoside (R04579)
- UDP-glucose + DIBOA <=> UDP + DIBOA-glucoside (R07426)

## Pathways
- Benzoxazinoid biosynthesis (map00402)
- Biosynthesis of various plant secondary metabolites (map00999)
- Metabolic pathways (map01100)
- Biosynthesis of secondary metabolites (map01110)

## Modules
- Benzoxazinoid biosynthesis, indoleglycerol phosphate => DIMBOA-glucoside (M00952)

## Functional classification
- Enzymes > 2. Transferases > 2.4  Glycosyltransferases > 2.4.1  Hexosyltransferases > 2.4.1.202  2,4-dihydroxy-7-methoxy-2H-1,4-benzoxazin-3(4H)-one 2-D-glucosyltransferase

This ortholog is UDP-glucosyltransferase BX8/BX9.
KEGG ortholog K13227
Symbol: BX8_9
EC: 2.4.1.202

## Genes in model organisms
- Oryza sativa japonica (Japanese rice): 4334628, 4342808, 4342809, 4350423, 4350429

## Cross-references
- GO: 0047254
- CAZy: GT1

## References
- Bailey BA and Larson RL. Hydroxamic Acid glucosyltransferases from maize seedlings. Plant Physiol 90:1071-6 (1989) doi:10.1104/pp.90.3.1071
- von Rad U et al. Two glucosyltransferases are involved in detoxification of benzoxazinoids in maize. Plant J 28:633-42 (2001) doi:10.1046/j.1365-313x.2001.01161.x
